Transcription factor: Per2 (period circadian clock 2)
Species: Mus musculus
Database: TRRUST v2
Content: regulatory links found by sentence-based text mining and checked by hand

Repressed targets (1):
- Ucp2 (uncoupling protein 2 (mitochondrial, proton carrier)): PMID 19056852

Targets, direction not stated (2):
- Maoa (monoamine oxidase A): PMID 18439826
- Ctnnb1 (catenin beta 1): PMID 20042409
